Enzyme: N-acetylornithine carbamoyltransferase
EC 2.1.3.9
Class: Transferases > Transferring one-carbon groups > Carboxy- and carbamoyltransferases
Systematic name: carbamoyl-phosphate:N2-acetyl-L-ornithine carbamoyltransferase
Also called: acetylornithine transcarbamylase; N-acetylornithine transcarbamylase; AOTC; carbamoyl-phosphate:2-N-acetyl-L-ornithine carbamoyltransferase; AOTCase

## Reaction
carbamoyl phosphate + N2-acetyl-L-ornithine = phosphate + N-acetyl-L-citrulline

## Reactions in KEGG
Carbamoyl phosphate + N-Acetylornithine <=> Orthophosphate + N-Acetyl-L-citrulline (R07245)

## Substrates
carbamoyl phosphate; N2-acetyl-L-ornithine

## Products
phosphate; N-acetyl-L-citrulline

## Pathways
Arginine biosynthesis (map00220)
Metabolic pathways (map01100)

## Comment
Differs from EC 2.1.3.3, ornithine carbamoyltransferase. This enzyme replaces EC 2.1.3.3 in the canonic arginine biosynthetic pathway of several Eubacteria and has no catalytic activity with L-ornithine as substrate.

## Orthologs
N-acetylornithine carbamoyltransferase (argF, K09065)

## History
EC 2.1.3.9 created 2005

## References
Shi D et al. Crystal structure of N-acetylornithine transcarbamylase from Xanthomonas campestris: a novel enzyme in a new arginine biosynthetic pathway found in several eubacteria. J Biol Chem 280:14366-9 (2005) PMID:15731101
Morizono H et al. Acetylornithine transcarbamylase: a novel enzyme in arginine biosynthesis. J Bacteriol 188:2974-82 (2006) PMID:16585758
